CEBPB (Homo sapiens): relations recorded in PhosphoSitePlus

CEBPB has its phosphorylation controlled by ABL1 [PMID 19563810]; ABL2 [PMID 19563810]; GSK3B [PMID 22080951, 25814448]; HIPK2 [PMID 12213825, 16009338, 16714289, 17540774, 18052938, 18647749 and 10 more]; MAPK1 [PMID 8384717, 10995751, 12048245, 12213825, 15878863, 16009338 and 13 more]; MAPK3 [PMID 8384717, 10995751, 12048245, 12213825, 15878863, 16009338 and 13 more]; PRKACA [PMID 9374525].